ACOT6, acyl-CoA thioesterase 6 (Homo sapiens)

Lipid-related gene in the LIPID MAPS Proteome Database (LMP012376). Gene ID 641372. UniProt Q3I5F7.

Synonyms: C14orf42; c14_5530;
Map Location: 14q24.3
EC Number: 3.1.2.-;
Similarity: Belongs to the C/M/P thioester hydrolase family
Subcellular Location: Cytoplasm
GO function: carboxylic ester hydrolase activity (IEA)
GO component: cytosol (IDA)
Domains: Alpha/Beta hydrolase fold; BAAT/Acyl-CoA thioester hydrolase C-terminal